Organism: Homo sapiens

Regulation collected from pathway and interaction resources:
1. FOXP3 (Forkhead box protein P3) regulates transcription of [this gene product] [HTRIdb; PMID 20554955]

Intercellular roles and location: intracellular

Target: CSKMT
Identifier: A8MUP2
Protein name: Citrate synthase-lysine N-methyltransferase CSKMT, mitochondrial